Organism: Vibrio cholerae serotype O1 (strain ATCC 39541 / Classical Ogawa 395 / O395)

Sub-pathway: (S)-dihydroorotate from bicarbonate
Step 2 of 3: Aspartate carbamoyltransferase catalytic subunit, gene pyrB (VC0395_A2092), UniProt A5F5C9, EC 2.1.3.2
  carbamoyl phosphate + L-aspartate = N-carbamoyl-L-aspartate + phosphate + H(+) [RHEA:20013]
  Function: Catalyzes the condensation of carbamoyl phosphate and aspartate to form carbamoyl aspartate and inorganic phosphate, the committed step in the de novo pyrimidine nucleotide biosynthesis pathway.
  Evidence for the pathway: by sequence model

Sub-pathway: orotate from (S)-dihydroorotate (quinone route)
Step 1 of 1: Dihydroorotate dehydrogenase (quinone), gene pyrD (VC0395_A1098), UniProt A5F839, EC 1.3.5.2
  (S)-dihydroorotate + a quinone = orotate + a quinol [RHEA:30187]
  Cofactors: FMN
  Location: Cell membrane; Peripheral membrane protein
  Function: Catalyzes the conversion of dihydroorotate to orotate with quinone as electron acceptor.
  Evidence for the pathway: by sequence model

Sub-pathway: UMP from orotate
Step 2 of 2: Orotidine 5'-phosphate decarboxylase, gene pyrF (VC0395_A1501), UniProt A5F6Y1, EC 4.1.1.23
  orotidine 5'-phosphate + H(+) = UMP + CO2 [RHEA:11596]
  Evidence for the pathway: by sequence model

Pathway: UMP biosynthesis via de novo pathway (pyrimidine metabolism) in Vibrio cholerae serotype O1 (strain ATCC 39541 / Classical Ogawa 395 / O395).
